# endoglucanase (Endoglucanase, UIB01_08740, UniProt A0A023WSC7)

Organism: not recorded

## Reactions catalysed
cellulose <=> Cellooligosaccharide